ZNF518B (zinc finger protein 518B)
Homo sapiens, CollecTRI2

Regulator class: DNA-binding transcription factor
Content: signed links from curated resources and from text mining of abstracts (ExTRI2); counts in brackets are statements of an increase or a decrease

Targets with no sign in the literature, given a positive sign by the database's default rules (4):
- EFNA5 (ephrin A5): ExTRI2; PMID 33801071
- EHMT2 (euchromatic histone lysine methyltransferase 2): ExTRI2; PMID 25680957
- KAT2B (lysine acetyltransferase 2B): ExTRI2; PMID 33801071
- RGS4 (regulator of G protein signaling 4): ExTRI2; PMID 33801071
